A glycan

Properties
Mass: 1389.3
Composition: (Gal)2 (GalNAc)1 (GlcNAc)2 (LFuc)1 (Neu5Ac)1

This glycan is (Gal)2 (GalNAc)1 (GlcNAc)2 (LFuc)1 (Neu5Ac)1.
KEGG glycan G01892

Cross-references
CCSD
GlyTouCan: G59659CN
JCGGDB: JCGG-STR009048

References
Van Halbeek H et al. Isolation and structural characterization of low-molecular-mass monosialyl oligosaccharides derived from respiratory-mucus glycoproteins of a patient suffering from bronchiectasis. Eur J Biochem 177:443-60 (1988) PMID:3191924
